Ganglioside GT1

SwissLipids class SLM:000489939.
Abbreviation: GT1
Parent class: Ganglioside
SMILES: O[C@H](*)[C@H](CO[*])NC(*)=O
ChEBI: CHEBI:88058
Lipid structures in the class: 130